Reaction: S-Adenosyl-L-methionine + Reduced chlorin <-> S-Adenosyl-L-homocysteine + Methylated reduced chlorin (SABIO-RK)

Pseudomonas denitrificans: uroporphyrinogen-III C-methyltransferase (EC 2.1.1.107). Source: Purification and characterization of S-adenosyl-L-methionine: uroporphyrinogen III methyltransferase from Pseudomonas denitrificans (PMID 2546914).
  Reduced chlorin + S-Adenosyl-L-methionine => Methylated reduced chlorin + S-Adenosyl-L-homocysteine; rate law Michaelis-Menten; recombinant; 30 °C; concentration(S-Adenosyl-L-methionine) 5e-05 M, Vmax 1.325e-07 mol s^-1 g^-1, concentration(Reduced chlorin) 5e-07 to 5e-05 M, Km(Reduced chlorin) 1.18e-05 M